chromogranin-A
KEGG ortholog K19990
Symbol: CHGA

[Functional classification]
KEGG Orthology (KO) > Brite Hierarchies > Protein families: genetic information processing > Membrane trafficking
KEGG Orthology (KO) > Brite Hierarchies > Protein families: signaling and cellular processes > Cytokines and neuropeptides
Membrane trafficking > Exocytosis > Others > Others
Cytokines and neuropeptides > Neuropeptides > GPCR binding

[Genes in model organisms]
Homo sapiens (human): CHGA
Mus musculus (house mouse): Chga
Rattus norvegicus (rat): Chga
Danio rerio (zebrafish): chga

[References]
Machado JD et al. Chromogranins A and B as regulators of vesicle cargo and exocytosis. Cell Mol Neurobiol 30:1181-7 (2010) PMID:21046455
Dominguez N et al. The interaction between chromogranin A and catecholamines governs exocytosis. FASEB J 28:4657-67 (2014) PMID:25077558
